Reaction: 3,3',5-triiodo-L-thyronine + UDP-alpha-D-glucuronate = UDP + 3,5,3'-triiodo-L-thyronine acyl beta-D-glucuronide + H(+)
Mass and charge balanced.
Compounds:
- 3,3',5-triiodo-L-thyronine (MNXM1013; chebi:533015), C15H12I3NO4, charge 0, SMILES [NH3+][C@@H](CC1=CC(I)=C(OC2=CC=C(O)C(I)=C2)C(I)=C1)C(=O)[O-]
- UDP-alpha-D-glucuronate (MNXM1104890; chebi:58052), C15H19N2O18P2, charge -3, SMILES O=C1C=CN([C@@H]2O[C@H](COP(=O)([O-])OP(=O)([O-])O[C@H]3O[C@H](C(=O)[O-])[C@@H](O)[C@H](O)[C@H]3O)[C@@H](O)[C@H]2O)C(=O)N1
- UDP (MNXM1102128; chebi:58223), C9H11N2O12P2, charge -3, SMILES O=C1C=CN([C@@H]2O[C@H](COP(=O)([O-])OP(=O)([O-])[O-])[C@@H](O)[C@H]2O)C(=O)N1
- 3,5,3'-triiodo-L-thyronine acyl beta-D-glucuronide (MNXM14481; metacycM:CPD-11402), C21H19I3NO10, charge -1, SMILES N[C@@H](CC1=CC(I)=C(OC2=CC(I)=C(O)C=C2)C(I)=C1)C(=O)O[C@@H]1O[C@H](C(=O)[O-])[C@@H](O)[C@H](O)[C@H]1O
- H(+) (MNXM1; mnx:PROTON), H, charge 1, SMILES [H+]

The same reaction in each source database:
- MetaCyc: UDP-alpha-D-glucuronate + 3,5,3'-triiodo-L-thyronine => 3,5,3'-triiodo-L-thyronine acyl beta-D-glucuronide + UDP + H+
- ModelSEED: H+ + UDPglucuronate + T3 = UDP + 3,5,3'-triiodo-L-thyronine acyl beta-D-glucuronide

Names: RXN-10609.c; glucuronosyltransferase
EC numbers: 2.4.1.17 (glucuronosyltransferase)
Source identifiers: MetaCyc RXN-10609, ModelSEED rxn20967
MetaNetX MNXR116408
